Reaction: PMF [side 1] + L-histidine [side 2] + L-lysine [side 1] = PMF [side 2] + L-histidine [side 1] + L-lysine [side 2]
Mass and charge balanced. Transport between compartments.
Compounds:
- PMF (MNXM01; mnx:PMF), H, charge 1, SMILES [H+]
- L-histidine (MNXM1107769; chebi:57595), C6H9N3O2, charge 0, SMILES [NH3+][C@@H](CC1=CNC=N1)C(=O)[O-]
- L-lysine (MNXM1364268; chebi:32551), C6H15N2O2, charge 1, SMILES [NH3+]CCCC[C@H]([NH3+])C(=O)[O-]

The same reaction in each source database:
- BiGG: L-Histidine [cytosol] + H+ [mitochondrion] + L-Lysine [mitochondrion] = H+ [cytosol] + L-Lysine [cytosol] + L-Histidine [mitochondrion]
- VMH: h [cytosol] + L-lysine [cytosol] + L-histidine [mitochondrion] => h [mitochondrion] + L-lysine [mitochondrion] + L-histidine [cytosol]

Names: Mitochondrial Carrier (MC)
EC numbers: 2.A.29.19.1
Source identifiers: BiGG r2406, VMH r2406
MetaNetX MNXR106285
